RHEA:85883: (-)-coronaridine + H2O = de-ester-(-)-coronaridene + methanol + H(+)

Left side:
- (-)-coronaridine [(−)-coronaridine(1+)]: CHEBI:146232; formula C21H27N2O2, charge 1; SMILES CC[C@H]1C[C@H]2C[N@@H+]3CCc4c([nH]c5ccccc45)[C@](C(=O)OC)(C2)[C@H]13
- H2O [water]: CHEBI:15377; formula H2O, charge 0; SMILES O
Right side:
- de-ester-(-)-coronaridene [de-ester-(−)-coronaridene]: CHEBI:235316; formula C20H24N2O2, charge 0; SMILES CC[C@H]1C[C@H]2C[N@@H+]3CCc4c([nH]c5ccccc45)[C@](C(=O)[O-])(C2)[C@H]13
- methanol: CHEBI:17790; formula CH4O, charge 0; SMILES CO
- H(+) [hydron]: CHEBI:15378; formula H, charge 1; SMILES [H+]
Reaction SMILES (left to right): [H][C@@]12C[C@H](CC)[C@]3([H])[N@@H+](CCC4=C(NC5=C4C=CC=C5)[C@]3(C(=O)OC)C1)C2.[H]O[H]>>[H][C@@]12C[C@H](CC)[C@]3([H])[N@@H+](CCC4=C(NC5=C4C=CC=C5)[C@]3(C(=O)[O-])C1)C2.CO.[H+]
Status: approved, chemically balanced.

Enzymes curated in Swiss-Prot (3 proteins, 1 organisms):
- Tabernanthe iboga (Iboga): PNAE3, Polyneudridine aldehyde esterase-like 3 (A0A5B8X7H4; physiological direction left-to-right; experimental; PMID:31364847); PNAE1, Polyneudridine aldehyde esterase-like 1 (A0A5B8X840; physiological direction left-to-right; experimental; PMID:31364847); PNAE2, Polyneudridine aldehyde esterase-like 2 (A0A5B8XC60; physiological direction left-to-right; experimental; PMID:31364847)

Literature: PMID:31364847
